Organism: Mus musculus (Mouse)

Sub-pathway: hypotaurine from L-cysteine
Step 1 of 2: Cysteine dioxygenase type 1, gene Cdo1, UniProt P60334, EC 1.13.11.20
  L-cysteine + O2 => 3-sulfino-L-alanine + H(+) [RHEA:20441] PMID:16492780
  Cofactors: Fe(2+), Ni(2+), Zn(2+)
  Function: Rate-limiting enzyme of the cysteine catabolic process to taurine, which catalyzes the oxidation of cysteine to cysteine sulfinic acid with addition of molecular dioxygen.
Step 2 of 2: Cysteine sulfinic acid decarboxylase, gene Csad, UniProt Q9DBE0, EC 4.1.1.29, 4.1.1.11
  L-aspartate + H(+) = beta-alanine + CO2 [RHEA:19497] PMID:26327310
  3-sulfino-L-alanine + H(+) = hypotaurine + CO2 [RHEA:16877] PMID:26327310
  L-cysteate + H(+) = taurine + CO2 [RHEA:25221] PMID:26327310
  Cofactors: pyridoxal 5'-phosphate
  Regulation: Activated by Mn(2+). Inhibited by bis-carboxymethyl-trithiocarbonate, ethylxanthogenacetic acid and 2,5-disulfoaniline. Not affected by Li(+) within 0.05-40 mM concentration range.
  Function: Catalyzes the decarboxylation of L-aspartate, 3-sulfino-L-alanine (cysteine sulfinic acid), and L-cysteate to beta-alanine, hypotaurine and taurine, respectively. The preferred substrate is 3-sulfino-L-alanine. Does not exhibit any decarboxylation activity toward glutamate.

Pathway: taurine biosynthesis (organosulfur biosynthesis) in Mus musculus (Mouse).
